Pathway: CMP-3-deoxy-D-manno-octulosonate biosynthesis
Organism: Bordetella parapertussis (strain 12822 / ATCC BAA-587 / NCTC 13253)

Class: Nucleotide-sugar biosynthesis

Sub-pathway: CMP-3-deoxy-D-manno-octulosonate from 3-deoxy-D-manno-octulosonate and CTP
Step 1 of 1: 3-deoxy-manno-octulosonate cytidylyltransferase, gene kdsB (BPP2561), UniProt Q7W7F9, EC 2.7.7.38
  3-deoxy-alpha-D-manno-oct-2-ulosonate + CTP = CMP-3-deoxy-beta-D-manno-octulosonate + diphosphate [RHEA:23448]
  Location: Cytoplasm
  Function: Activates KDO (a required 8-carbon sugar) for incorporation into bacterial lipopolysaccharide in Gram-negative bacteria.
  Evidence for the pathway: by sequence model
